1-deoxy-D-xylulose 5-phosphate biosynthesis in Dehalococcoides mccartyi (strain CBDB1)

Class: Metabolic intermediate biosynthesis

Sub-pathway: 1-deoxy-D-xylulose 5-phosphate from D-glyceraldehyde 3-phosphate and pyruvate
Step 1 of 1: 1-deoxy-D-xylulose-5-phosphate synthase, gene dxs (cbdbA720), UniProt Q3ZXC2, EC 2.2.1.7
  D-glyceraldehyde 3-phosphate + pyruvate + H(+) = 1-deoxy-D-xylulose 5-phosphate + CO2 [RHEA:12605]
  Cofactors: Mg(2+), thiamine diphosphate
  Evidence for the pathway: by sequence model
